SHB17 (SGD:S000001751)
GO-CAM causal activity model. Organism: Saccharomyces cerevisiae S288C.

Annotated activities:
- SHB17 acts in ribose phosphate biosynthetic process [PMID 21663798]
- SHB17 has sedoheptulose-bisphosphatase activity [PMID 21663798]
Other statements:
- SHB17 (located in cytoplasm) [PMID 14562095]
- SHB17 (located in nucleus) [PMID 14562095]